WGA-M001, a Mixture of Total Extracts of Tagetes erecta and Ocimum basilicum, Synergistically Alleviates Cartilage Destruction by Inhibiting ERK and NFKB Signaling
WGA-M001, a Mixture of Total Extracts of Tagetes erecta and Ocimum basilicum, Synergistically Alleviates Cartilage Destruction by Inhibiting ERK and NF-κB Signaling. Eunjeong Oh, et al. Int J Mol Sci. 2023 Dec;24(24). PMC10743532, F6

The graphical summary of WGA-M001 illustrates its role in alleviating OA-related catabolic molecules through the inhibition mechanism of ERK and NF-κB signaling pathways

Automatic matches of the figure's words to Homo sapiens gene names (unchecked): IL1A, IL1B, EPHB2, MAPK1, MAPK3, NFKB1, MAPK11, MAPK12, MAPK13, MAPK14, MAPK8, MAPK9, MAPK10, MMP3, MMP13, PTGS2, IL6
